Pathway figure: Cellular Signalling and Photobiomodulation in Chronic Wound Repair
Paper: Cellular Signalling and Photobiomodulation in Chronic Wound Repair. Thobekile S. Leyane, et al. Int J Mol Sci. 2021 Oct;22(20):11223. PMC8537491, F1

Caption: Simplified overview of the MAPK signalling pathway.
